arsenite(1-) (Homo sapiens): relations recorded in HumanCyc
Pathway Commons derived these pairs by rule from the database's reactions. Any PMIDs belong to those reactions, and may not test the pair.

arsenite(1-) is produced from arsenous acid.
arsenite(1-) is used to produce arsenite(2-).